Terf2ip (MGI:MGI:1929871)
GO-CAM causal activity model. Organism: Mus musculus.

Other statements:
- Terf2ip (located in chromosome, telomeric region (part of fibroblast)) [direct assay: PMID 15968270]
- Terf2ip (located in nucleus (part of spermatocyte)) [direct assay: PMID 24062341]